alpha/beta-amyrin synthase
KEGG ortholog K20658
Symbol: PSM
EC: 5.4.99.40, 5.4.99.39

Reactions catalysed
- (S)-2,3-Epoxysqualene <=> beta-Amyrin (R06469)
- (S)-2,3-Epoxysqualene <=> alpha-Amyrin (R06471)

Pathways
- Sesquiterpenoid and triterpenoid biosynthesis (map00909)
- Biosynthesis of secondary metabolites (map01110)

Functional classification
- Enzymes > 5. Isomerases > 5.4  Intramolecular transferases > 5.4.99  Transferring other groups > 5.4.99.39  beta-amyrin synthase
- Enzymes > 5. Isomerases > 5.4  Intramolecular transferases > 5.4.99  Transferring other groups > 5.4.99.40  alpha-amyrin synthase

Cross-references
- COG: COG1657
- GO: 0042561 0042300

References
- Morita M et al. Molecular cloning and functional expression of triterpene synthases from pea (Pisum sativum) new alpha-amyrin-producing enzyme is a multifunctional triterpene synthase. Eur J Biochem 267:3453-60 (2000) doi:10.1046/j.1432-1327.2000.01357.x
